nordihydrocapsaicin
Cavia porcellus, Comparative Toxicogenomics Database, MeSH C517386

Interactions in context:
- nordihydrocapsaicin analog binds to and results in decreased activity of TRPV1 protein (PMID 12922928)
